Decreased, LH Surge
Key event 531, AOP-Wiki

Level of organisation: Cellular
Cell type: gonadtroph
Organ: pituitary gland
Component: process regulation of luteinizing hormone secretion (GO:0033684), object Luteinizing hormone (CHEBI:81568), action decreased
Component: process hormone secretion (GO:0046879), object Luteinizing hormone (CHEBI:81568), action decreased
Upstream events: Decreased, GnRH pulsatility/release
Downstream events: Impaired ovulation
Taxa (evidence): mammals, Invertebrates, fish, Aves
Life stages: All life stages
Sex: Unspecific

Part of:
- Xenobiotic Inhibition of Dopamine-beta-Hydroxylase and subsequent reduced fecundity (AOP 73, as key event)
- Alpha-noradrenergic antagonism leads to reduced fecundity via delayed ovulation (AOP 126, as key event)
- Reduced availability of GnRH leading to uterine adenocarcinoma via increased estrogen availability at target organ level (AOP 512, as key event)
- Decreased, GnRH pulsatility/release leading to estradiol availability, increased via impaired ovulation (AOP 566, as key event)

How it works:
Some sections of the KE description were adapted from AOPs 309.
Luteinizing hormone (LH), together with follicle-stimulating hormone (FSH,) is one of the glycoprotein hormones, called gonadotropins, that control gonadal functions interacting trough specific receptors. LH and FSH are secreted from the anterior pituitary gland in response to GnRH and play a complementary role in follicle development and ovulation. In many species, LH receptor (LHR) is primarily expressed in reproductive organs and functions coordinately to control steroidogenesis and ovulation. LHR is expressed primarily in the theca and granulosa cells of preovulatory ovarian follicles. In ovarian theca cells, LH through interaction with LHR, stimulates the secretion of androgens that are transferred to granulosa cells to be converted to oestradiol (E2) by aromatase. In granulosa cells, FSH stimulates the development of ovarian follicles, while LH action is involved in follicle development and maturation. LH regulates the expression of a variety of genes essential for ovulation which convert from cholesterol to pregnenolone resulting the synthesis of progesterone. In fish, the nuclear progesterone receptor, which is a member of the nuclear receptor transcription factor superfamily, has been suggested as an essential factor for LH-dependent ovulation. In conclusion, A deficiency in LH and FSH production or action (e.g., receptor activation) compromises gametogenesis and gonadal steroid production thereby reducing female fertility.

How it is measured or detected:
(see also KE129)
- Circulating concentrations of gonadotropins in humans and common mammalian models (e.g., rodents, many livestock species) can be directly measured using either commercial or custom immunoassays (e.g., enzyme-linked immunosorbent assays, radioimmunoassay, etc.).
- Similar immunoassay-based methods have been developed for quantifying gonadotropins in fish (e.g., (Govoroun et al., 1998; Amano et al., 2000; Kah et al., 1989; Prat et al., 1996)). However, at present, antibodies specific for distinguishing LH and FSH are only available for a limited number of species, primarily salmonids (Levavi-Sivan et al., 2010).
- Expression of mRNAs coding for luteinizing hormone beta subunit (LHb) and follicle-stimulating hormone beta subunit (FSHb) tend to fluctuate in parallel in repeat-spawning fish and plasma concentrations LH and FSH in tilapia were also shown to fluctuate in parallel (reviewed in (Levavi-Sivan et al., 2010)). Consequently, the two gonadotropins are treated non-specifically for the purposes of the current key event.
- For small fish species limited plasma volumes relative to the sensitivity of the available immunoassay methods may impose limits on the ability to measure this key event directly and reliably.
Pulsatile LH secretion
- urine LH ➔ immunoassay
- serum LH ➔a time-resolved immunofluorometric assay (TRIFMA) (Bang 2017)
- intermittent jugular vein or tail tip bleeding
- in vivo GCaMP imaging (McQuillan, et al., 2019)
- LbT2 cells is the major homologous cell line available for the study of FSH and LH synthesis and secretion ➔ELISA is used.

Taxonomic applicability:
In the context of AOP566, the taxonomic applicability is restricted to mammals. However, LH is also present in other species invertebrate species and fish and avian.

References:
Bang AK, Nordkap L, Almstrup K, Priskorn L, Petersen JH, Rajpert-De Meyts E, Andersson AM, Juul A and Jørgensen N, 2017. Dynamic GnRH and hCG testing: establishment of new diagnostic reference levels. Eur J Endocrinol, 176:379-391. doi: 10.1530/eje-16-0912
McQuillan HJ, Han SY, Cheong I and Herbison AE, 2019. GnRH Pulse Generator Activity Across the Estrous Cycle of Female Mice. Endocrinology, 160:1480-1491. doi: 10.1210/en.2019-00193